Ccna1 (MGI:MGI:108042)
Organism: Mus musculus
Type: Gene Ontology causal activity model

Annotated activities:
- Ccna1 has protein binding; input E2f3 [PMID 11980909]
- Ccna1 has protein binding; input Ciz1 [PMID 20215406]
Other statements:
- Ccna1 (part of cyclin A1-CDK2 complex) [PMID 7739547]